Regulon: SufR regulon
Species: Chloroflexus aggregans DSM 9485
Database: RegPrecise 3
Biological process: Iron-sulfur cluster biogenesis
Effector: Iron-sulfur cluster redox state
Regulator family: [Other]
Regulator locus tag: Cagg_0961
Regulog: SufR - Chloroflexia
Regulator type: Transcription factor
Regulation mode: repressor
Size: 6 genes in 1 operons
Method: comparative genomics reconstruction; positions are relative to the first gene's start codon

Regulated operons:
Operon sufR-sufC-sufD-sufS-sufE2-sufB
  Site: TTTTTATTGACAATAGCTC at -64 (score 6.8)
  sufR (Cagg_0961): Iron-sulfur cluster regulator SufR
  sufC (Cagg_0960): Iron-sulfur cluster assembly ATPase protein SufC
  sufD (Cagg_0959): Iron-sulfur cluster assembly protein SufD
  sufS (Cagg_0958): Cysteine desulfurase (EC 2.8.1.7), SufS subfamily
  sufE2 (Cagg_0957): Putative iron-sulfur cluster assembly scaffold protein for SUF system, SufE2
  sufB (Cagg_0956): Iron-sulfur cluster assembly protein SufB
